Renin secretion - Homo sapiens (human)
KEGG pathway hsa04924
Organism: Homo sapiens (human) (Eukaryotes > Animals > Mammals > Primates)
Class: Organismal Systems > Endocrine system

The aspartyl-protease renin is the key regulator of the renin-angiotensin-aldosterone system, which is critically involved in extracellular fluid volume and blood pressure homeostasis of the body. Renin is synthesized, stored in, and released into circulation by the juxtaglomerular (JG) cells of the kidney. Secretion of renin from JG cells at the organ level is controlled by the four main mechanisms: the sympathetic nervous system, the local JG apparatus baroreflex, the macula densa mechanism, and several hormones acting locally within the JG apparatus. Renin secretion at the level of renal JG cells appears to be controlled mainly by classic second messengers, namely cAMP, cGMP, and free cytosolic calcium concentration. While cAMP generally stimulates renin release and the intracellular calcium concentration suppresses the exocytosis of renin, the effects of cGMP in the regulation of the renin system are more complex as it both may stimulate or inhibit renin release.

[Interactions and regulation]
* L-Adrenaline activates ADRB1/ADRB2/ADRB3.
* ADRB1/ADRB2/ADRB3 activates GNAS.
* GNAS activates ADCY5/ADCY6.
* ADCY5/ADCY6 activates 3',5'-Cyclic AMP.
* 3',5'-Cyclic AMP activates PRKACA/PRKACB/PRKACG.
* PRKACA/PRKACB/PRKACG activates CREB1 and KCNMA1.
* CREB1 induces expression of REN.
* L-Noradrenaline activates ADRB1/ADRB2/ADRB3.
* Prostaglandin E2 activates PTGER2/PTGER4.
* PTGER2/PTGER4 activates GNAS.
* Adenosine activates ADORA1.
* ADORA1 activates GNAI1/GNAI2/GNAI3.
* GNAI1/GNAI2/GNAI3 inhibits ADCY5/ADCY6.
* ADCYAP1 activates ADCYAP1R1.
* ADCYAP1R1 activates GNAS.
* AQP1 indirectly activates PTGER2/PTGER4.
* Calcium cation inhibits ADCY5/ADCY6.
* EDN1/EDN2/EDN3 activates EDNRA.
* EDNRA activates GNAQ.
* EDNRA inhibits KCNJ2.
* GNAQ activates PLCB1 group (PLCB1, PLCB2, PLCB3, PLCB4).
* PLCB1 group activates D-myo-Inositol 1,4,5-trisphosphate.
* D-myo-Inositol 1,4,5-trisphosphate activates ITPR1/ITPR2/ITPR3.
* AGTR1 activates Angiotensin II.
* AGTR1 activates GNAQ.
* Calcium cation activates PDE1A/PDE1C/PDE1B and CALML6 group (CALML6, CALML5, CALM1, CALM2, CALM3, CALML3, CALML4).
* CALML6 group activates PPP3CA group (PPP3CA, PPP3CB, PPP3CC, PPP3R1, PPP3R2).
* Nitric oxide activates GUCY1A2/GUCY1A1/GUCY1B1.
* GUCY1A2/GUCY1A1/GUCY1B1 activates 3',5'-Cyclic GMP.
* 3',5'-Cyclic GMP inhibits PDE3A/PDE3B.
* NPPA activates NPR1.
* NPR1 activates 3',5'-Cyclic GMP.

[Genes]
* ADCY5 (111): adenylate cyclase 5 [K08045; EC 4.6.1.1]
* ADCY6 (112): adenylate cyclase 6 [K08046; EC 4.6.1.1]
* ADCYAP1 (116): adenylate cyclase activating polypeptide 1 [K05262]
* ADCYAP1R1 (117): ADCYAP receptor type I [K04587]
* CLCA1 (1179): chloride channel accessory 1 [K05027]
* ADORA1 (134): adenosine A1 receptor [K04265]
* CREB1 (1385): cAMP responsive element binding protein 1 [K05870]
* CTSB (1508): cathepsin B [K01363; EC 3.4.22.1]
* ADRB1 (153): adrenoceptor beta 1 [K04141]
* ADRB2 (154): adrenoceptor beta 2 [K04142]
* ADRB3 (155): adrenoceptor beta 3 [K04143]
* ACE (1636): angiotensin I converting enzyme [K01283; EC 3.4.15.1]
* CALML6 (163688): calmodulin like 6 [K02183]
* AGT (183): angiotensinogen [K09821]
* AGTR1 (185): angiotensin II receptor type 1 [K04166]
* EDN1 (1906): endothelin 1 [K16366]
* EDN2 (1907): endothelin 2 [K16367]
* EDN3 (1908): endothelin 3 [K05227]
* EDNRA (1909): endothelin receptor type A [K04197]
* CLCA4 (22802): chloride channel accessory 4 [K05030]
* PLCB1 (23236): phospholipase C beta 1 [K05858; EC 3.1.4.11]
* GNAI1 (2770): G protein subunit alpha i1 [K04630]
* GNAI2 (2771): G protein subunit alpha i2 [K04630]
* GNAI3 (2773): G protein subunit alpha i3 [K04630]
* GNAQ (2776): G protein subunit alpha q [K04634]
* GNAS (2778): GNAS complex locus [K04632]
* GUCY1A2 (2977): guanylate cyclase 1 soluble subunit alpha 2 [K12318; EC 4.6.1.2]
* GUCY1A1 (2982): guanylate cyclase 1 soluble subunit alpha 1 [K12318; EC 4.6.1.2]
* GUCY1B1 (2983): guanylate cyclase 1 soluble subunit beta 1 [K12319; EC 4.6.1.2]
* AQP1 (358): aquaporin 1 (Colton blood group) [K09864]
* ITPR1 (3708): inositol 1,4,5-trisphosphate receptor type 1 [K04958]
* ITPR2 (3709): inositol 1,4,5-trisphosphate receptor type 2 [K04959]
* ITPR3 (3710): inositol 1,4,5-trisphosphate receptor type 3 [K04960]
* KCNJ2 (3759): potassium inwardly rectifying channel subfamily J member 2 [K04996]
* KCNMA1 (3778): potassium calcium-activated channel subfamily M alpha 1 [K04936]
* NPPA (4878): natriuretic peptide A [K12334]
* NPR1 (4881): natriuretic peptide receptor 1 [K12323; EC 4.6.1.2]
* PDE1A (5136): phosphodiesterase 1A [K13755; EC 3.1.4.17]
* PDE1C (5137): phosphodiesterase 1C [K13755; EC 3.1.4.17]
* PDE3A (5139): phosphodiesterase 3A [K13296, K19021; EC 3.1.4.17, 3.1.4.17]
* PDE3B (5140): phosphodiesterase 3B [K13296; EC 3.1.4.17]
* PDE1B (5153): phosphodiesterase 1B [K13755; EC 3.1.4.17]
* CALML5 (51806): calmodulin like 5 [K02183]
* PLCB2 (5330): phospholipase C beta 2 [K05858; EC 3.1.4.11]
* PLCB3 (5331): phospholipase C beta 3 [K05858; EC 3.1.4.11]
* PLCB4 (5332): phospholipase C beta 4 [K05858; EC 3.1.4.11]
* PPP3CA (5530): protein phosphatase 3 catalytic subunit alpha [K04348; EC 3.1.3.16]
* PPP3CB (5532): protein phosphatase 3 catalytic subunit beta [K04348; EC 3.1.3.16]
* PPP3CC (5533): protein phosphatase 3 catalytic subunit gamma [K04348; EC 3.1.3.16]
* PPP3R1 (5534): protein phosphatase 3 regulatory subunit B, alpha [K06268]
* PPP3R2 (5535): protein phosphatase 3 regulatory subunit B, beta [K06268]
* PRKACA (5566): protein kinase cAMP-activated catalytic subunit alpha [K04345; EC 2.7.11.11]
* PRKACB (5567): protein kinase cAMP-activated catalytic subunit beta [K04345; EC 2.7.11.11]
* PRKACG (5568): protein kinase cAMP-activated catalytic subunit gamma [K04345; EC 2.7.11.11]
* PRKG2 (5593): protein kinase cGMP-dependent 2 [K19477; EC 2.7.11.12]
* PTGER2 (5732): prostaglandin E receptor 2 [K04259]
* PTGER4 (5734): prostaglandin E receptor 4 [K04261]
* REN (5972): renin [K01380; EC 3.4.23.15]
* CACNA1C (775): calcium voltage-gated channel subunit alpha1 C [K04850]
* CACNA1D (776): calcium voltage-gated channel subunit alpha1 D [K04851]
* CACNA1F (778): calcium voltage-gated channel subunit alpha1 F [K04853]
* CACNA1S (779): calcium voltage-gated channel subunit alpha1 S [K04857]
* CALM1 (801): calmodulin 1 [K02183]
* CALM2 (805): calmodulin 2 [K02183]
* CALM3 (808): calmodulin 3 [K02183]
* CALML3 (810): calmodulin like 3 [K02183]
* ORAI1 (84876): ORAI calcium release-activated calcium modulator 1 [K16056]
* CALML4 (91860): calmodulin like 4 [K02183]
* CLCA2 (9635): chloride channel accessory 2 [K05028]

[Compounds on the reference map, across all species]
H2O; ATP; ADP; AMP; Calcium cation; Adenosine; Potassium cation; Nitric oxide; L-Noradrenaline; 3',5'-Cyclic AMP; Prostaglandin E2; Cl-; L-Adrenaline; Angiotensin I; 3',5'-Cyclic GMP; D-myo-Inositol 1,4,5-trisphosphate; Angiotensin II

[Drugs]
* Angiotensin II (INN); Perindopril erbumine (JAN/USP); Angiotensin II (USAN); Angiotensin amide (USAN); Atrasentan hydrochloride (USAN); Crofelemer (USAN); Perindopril (USAN/INN); Gemopatrilat (USAN/INN); Saprisartan potassium (USAN); Selodenoson (USAN/INN); Solabegron hydrochloride (USAN); Teprotide (USAN/INN); Clazosentan sodium (JAN/USAN); Angiotensin II acetate (USAN); Perindopril arginine; Clazosentan (USAN/INN); Zilebesiran sodium (JAN/USAN)

[Related pathways]
* Calcium signaling pathway; cGMP-PKG signaling pathway; cAMP signaling pathway; Renin-angiotensin system

[References]
* Kurtz A. Renin release: sites, mechanisms, and control. Annu Rev Physiol 73:377-99 (2011) doi:10.1146/annurev-physiol-012110-142238
* Schweda F et al. Renin release. Physiology (Bethesda) 22:310-9 (2007) doi:10.1152/physiol.00024.2007
* Castrop H et al. Physiology of kidney renin. Physiol Rev 90:607-73 (2010) doi:10.1152/physrev.00011.2009
* Friis UG et al. Regulation of renin secretion by renal juxtaglomerular cells. Pflugers Arch 465:25-37 (2013) doi:10.1007/s00424-012-1126-7
* Kim SM et al. Convergence of major physiological stimuli for renin release on the Gs-alpha/cyclic adenosine monophosphate signaling pathway. Clin Exp Nephrol 16:17-24 (2012) doi:10.1007/s10157-011-0494-1
* Kurtz A. Control of renin synthesis and secretion. Am J Hypertens 25:839-47 (2012) doi:10.1038/ajh.2011.246
* Kurtz A and Wagner C. Cellular control of renin secretion. J Exp Biol 202:219-25 (1999) PMID:9882634
* Persson PB. Renin: origin, secretion and synthesis. J Physiol 552:667-71 (2003) doi:10.1113/jphysiol.2003.049890
* Schweda F and Kurtz A. Cellular mechanism of renin release. Acta Physiol Scand 181:383-90 (2004) doi:10.1111/j.1365-201X.2004.01309.x
* Sparks MA et al. Classical Renin-Angiotensin system in kidney physiology. Compr Physiol 4:1201-28 (2014) doi:10.1002/cphy.c130040
* Harrison-Bernard LM. The renal renin-angiotensin system. Adv Physiol Educ 33:270-4 (2009) doi:10.1152/advan.00049.2009
* Schnermann J and Briggs JP. Synthesis and secretion of renin in mice with induced genetic mutations. Kidney Int 81:529-38 (2012) doi:10.1038/ki.2011.451
* Ryan MJ et al. Endothelin-1 increases calcium and attenuates renin gene expression in As4.1 cells. Am J Physiol Heart Circ Physiol 283:H2458-65 (2002) doi:10.1152/ajpheart.00295.2002
* Hautmann M et al. Pituitary adenylate cyclase-activating polypeptide stimulates renin secretion via activation of PAC1 receptors. J Am Soc Nephrol 18:1150-6 (2007) doi:10.1681/ASN.2006060633
